MNXR173401: R06253

Reaction: GD1a + H2O = N-acetyl-alpha-neuraminate + GM1
Not balanced or not checked.
Compounds:
- GD1a (MNXM1105969; seedM:cpd02999), C67H111N4O39*, charge -2, SMILES [*]C(=O)N[C@@H](CO[C@@H]1O[C@H](CO)[C@@H](O[C@@H]2O[C@H](CO)[C@H](O[C@@H]3O[C@H](CO)[C@H](O)[C@H](O[C@@H]4O[C@H](CO)[C@H](O)[C@H](O[C@]5(C(=O)[O-])C[C@H](O)[C@@H](NC(C)=O)[C@H]([C@H](O)[C@H](O)CO)O5)[C@H]4O)[C@H]3NC(C)=O)[C@H](O[C@]3(C(=O)[O-])C[C@H](O)[C@@H](NC(C)=O)[C@H]([C@H](O)[C@H](O)CO)O3)[C@H]2O)[C@H](O)[C@H]1O)[C@H](O)/C=C/CCCCCCCCCCCCC
- H2O (WATER; mnx:WATER), H2O, charge 0, SMILES [H]O[H]
- N-acetyl-alpha-neuraminate (MNXM1106048; chebi:58770), C11H18NO9, charge -1, SMILES CC(=O)N[C@H]1[C@H]([C@H](O)[C@H](O)CO)O[C@@](O)(C(=O)[O-])C[C@@H]1O
- GM1 (MNXM727104; seedM:cpd12640), C56H95N3O31*, charge -1, SMILES [*]C(=O)N[C@@H](CO[C@@H]1O[C@H](CO)[C@@H](O[C@@H]2O[C@H](CO)[C@H](O[C@@H]3O[C@H](CO)[C@H](O)[C@H](O[C@@H]4O[C@H](CO)[C@H](O)[C@H](O)[C@H]4O)[C@H]3NC(C)=O)[C@H](O[C@]3(C(=O)[O-])C[C@H](O)[C@@H](NC(C)=O)[C@H]([C@H](O)[C@H](O)CO)O3)[C@H]2O)[C@H](O)[C@H]1O)[C@H](O)/C=C/CCCCCCCCCCCCC
EC numbers: 3.2.1.18 (exo-alpha-sialidase)

The same reaction in each source database:
- ModelSEED rxn15487 (R06253): GM1 + N-Acetyl-alpha-neuraminate = H2O + GD1a
